A human signalling or metabolic network element (an asterisk marks a variant)

## Definition
Ca2+(cyto) -> PLCD -> IP3 -> ITPR -> Ca2+(cyto)

## Steps
Step 1: Ca2+(cyto) (Calcium cation) activates PLCD (PLCD1, PLCD3, PLCD4).
Step 2: PLCD leads to IP3 (D-myo-Inositol 1, 4, 5-trisphosphate).
Step 3: IP3 activates ITPR (ITPR1, ITPR2, ITPR3).
Step 4: ITPR leads to Ca2+(cyto).

## Metabolites
  Calcium cation (C00076)
  D-myo-Inositol 1,4,5-trisphosphate (C01245)

## Genes
  PLCD1; phospholipase C delta 1 (GeneID 5333)
  PLCD3; phospholipase C delta 3 (GeneID 113026)
  PLCD4; phospholipase C delta 4 (GeneID 84812)
  ITPR1; inositol 1,4,5-trisphosphate receptor type 1 (GeneID 3708)
  ITPR2; inositol 1,4,5-trisphosphate receptor type 2 (GeneID 3709)
  ITPR3; inositol 1,4,5-trisphosphate receptor type 3 (GeneID 3710)

The network described above: Ca2+-PLCD-ITPR signaling pathway
KEGG network element N01655, Homo sapiens
Type: Reference

## Network maps
  Calcium signaling (nt06528)

## Pathways
  Calcium signaling pathway (hsa04020)

## References
  Bill CA and Vines CM. Phospholipase C. Adv Exp Med Biol 1131:215-242 (2020) doi:10.1007/978-3-030-12457-1_9
